# RutR regulon

Organism: Enterobacter sp. 638
Source: RegPrecise 3
Regulator type: Transcription factor
Regulation mode: repressor
Size: 9 genes in 2 operons
Method: comparative genomics reconstruction; positions are relative to the first gene's start codon

Regulated operons:
Operon rutA-rutB-rutC-rutD-rutE-rutF-rutG
  Site: TTTTGACCATTCAGTCCACT at -185 (score 6.1)
  rutA (Ent638_1525): Pyrimidine oxygenase
  rutB (Ent638_1524): Peroxyureidoacrylate / ureidoacrylate amido hydrolase
  rutC (Ent638_1523): Aminoacrylate peracid reductase
  rutD (Ent638_1522): Aminoacrylate hydrolase
  rutE (Ent638_1521): 3-hydroxy propionic acid dehydrogenase
  rutF (Ent638_1520): Flavin reductase
  rutG (Ent638_1519): Uracil permease
Operon carA-carB
  Site: TTTTGACCATTTGGTCTGGT at -294 (score 5.8)
  carA (Ent638_0591): Carbamoyl-phosphate synthase small chain (EC 6.3.5.5)
  carB (Ent638_0592): Carbamoyl-phosphate synthase large chain (EC 6.3.5.5)

Biological process: Pyrimidine utilization
Effector: Uracil
Regulator family: TetR
Regulator locus tag: Ent638_1539
Regulog: RutR - Enterobacteriales
